tripartite motif-containing protein 26
KEGG ortholog K12008
Symbol: TRIM26

## Functional classification
  KEGG Orthology (KO) > Brite Hierarchies > Protein families: genetic information processing > Ubiquitin system
  Ubiquitin system > Ubiquitin ligases (E3) > Single Ring-finger type E3 > TRIM/RBCC proteins

## Genes in model organisms
  Homo sapiens (human): TRIM26
  Mus musculus (house mouse): Trim26
  Rattus norvegicus (rat): Trim26

## References
  Lee JS et al. Association study between TRIM26 polymorphisms and risk of aspirin-exacerbated respiratory disease. Int J Mol Med 29:927-33 (2012) doi:10.3892/ijmm.2012.898
